MNXR196220: reaction in the MetaNetX namespace

Reaction: Betanidin = Dopaxanthin quinone
Mass and charge balanced.

The same reaction in each source database:
- KEGG R08829: Dopaxanthin quinone <=> Betanidin
- MetaCyc RXN-8490: dopaxanthin quinone + H+ => betanidin
